Interaction between the vitamin D endocrine system and the inflammatory signaling pathway in control of cancer cell growth (for details, see [,])
Relative Expression of Vitamin D Hydroxylases, CYP27B1 and CYP24A1, and of Cyclooxygenase-2 and Heterogeneity of Human Colorectal Cancer in Relation to Age, Gender, Tumor Location, and Malignancy: Results from Factor and Cluster Analysis. Wolfgang Brozek, et al. Cancers (Basel). 2012 Sep;4(3):763-776. PMC3712714, F1

Candidate Homo sapiens genes, from OCR of the figure and alias matching: CYP27B1, VDR, CYP24A1
